Regulator: palmitoyl-CoA
Type: small molecule
Organism: Homo sapiens
Identifier: CHEBI:15525

Targets:
- palmitoyl-CoA (small molecule) up-regulates the quantity of 3-hydroxyoctadecanoyl-CoA (small molecule) as its precursor. PMID 31616255